Cnnm2 (MGI:MGI:2151054)
GO-CAM causal activity model. Organism: Mus musculus.

Annotated activities:
- Cnnm2 has ATP binding [PMID 24706765]
- Cnnm2 has magnesium ion transmembrane transporter activity [PMID 24706765]
- Cnnm2 acts causally upstream of or within magnesium ion homeostasis [GO_REF:0000008]
- Cnnm2 acts causally upstream of or within magnesium ion transport [PMID 21397062]
Other statements:
- Cnnm2 (located in basolateral plasma membrane (part of distal convoluted tubule)) [PMID 21397062]
- Cnnm2 (located in basolateral plasma membrane (part of loop of Henle distal straight tubule)) [PMID 21397062]
- Cnnm2 (located in basolateral plasma membrane) [GO_REF:0000008]
- Cnnm2 (located in plasma membrane) [PMID 24706765]